GLT1 (SGD:S000002330)
GO-CAM causal activity model. Organism: Saccharomyces cerevisiae S288C.

Annotated activities:
- GLT1 has glutamate synthase (NADH) activity [PMID 7836314]
- GLT1 acts in L-glutamate biosynthetic process [PMID 9657994]
- GLT1 acts in ammonia assimilation cycle [PMID 11356843]
Other statements:
- GLT1 (located in mitochondrion) [PMID 16823961]
- glutamate synthase (NADH) activity